STAC2
Organism: Homo sapiens
Identifier: Q6ZMT1
Protein name: SH3 and cysteine-rich domain-containing protein 2

Regulation collected from pathway and interaction resources:
- Binding partners, no direction known: ATXN1 [HPRD, IntAct, SPIKE; PMID 16713569, 32814053]

Intercellular roles and location: intracellular, plasma membrane